Gene cluster studied by experiment.
Organism: Spiroplasma citri
Genome: AY230005, 53-6090
Loci: AAP55640.1-AAP55641.1-AAP55642.1-treR-treP-treA
Evidence: RT-PCR, yeast two hybrid assay, Southern Blot
PMID: 12949193

Genes in order:

AAP55640.1, 53-841 (+): rRNA methylase
AAP55641.1, 841-1440 (+): GTP binding protein
unknown, 1533-1796 (+): unknown
treR, 1786-2775 (+): transcription factor, LacI,DBD-SUPERFAMILY + 0036955
treP, 2844-4412 (+): transporter, TC 4.A.1.2.13
treA, 4441-6090 (+): CAZyme, GH13_29

Together, these records describe trehalose degradation locus of Spiroplasma citri (PUL0033).